Worldwide hotspots and trends in stem cell therapy for kidney disease in the last decade: a bibliometric and visualization analysis from 2015 to 2024
Worldwide hotspots and trends in stem cell therapy for kidney disease in the last decade: a bibliometric and visualization analysis from 2015 to 2024. Shengchun Liao, et al. Front Immunol. 2025;16(NA). PMC12318756, F10

EVs ameliorate diabetic kidney disease via inhibition of the TLR4/NF-κB signaling pathway
